MNXR112745: reaction in the MetaNetX namespace

Reaction: FMNH2 + 5-Deoxodihydrokalafungin + O2 = FMN + Dihydrokalafungin + H2O
Not balanced or not checked.
Compounds:
- FMNH2 (MNXM1107623; chebi:57618), C17H21N4O9P, charge -2, SMILES CC1=C(C)C=C2C(=C1)NC1=C(NC(=O)NC1=O)N2C[C@H](O)[C@H](O)[C@H](O)COP(=O)([O-])[O-]
- 5-Deoxodihydrokalafungin (MNXM730788; chebi:31131), C16H16O5, charge 0, SMILES C[C@H]1O[C@H](CC(=O)O)CC2=C1C(=O)C1=C(C=CC=C1O)C2
- O2 (MNXM735438; chebi:15379), O2, charge 0, SMILES O=O
- FMN (MNXM1364147; chebi:17621), C17H21N4O9P, charge 0, SMILES CC1=C(C)C=C2C(=C1)N=C1C(=O)NC(=O)N=C1N2C[C@H](O)[C@H](O)[C@H](O)COP(=O)(O)O
- Dihydrokalafungin (MNXM3977; chebi:31491), C16H14O6, charge 0, SMILES C[C@H]1O[C@H](CC(=O)O)CC2=C1C(=O)C1=C(C=CC=C1O)C2=O
- H2O (WATER; mnx:WATER), H2O, charge 0, SMILES [H]O[H]
EC numbers: 1.14.14.-

The same reaction in each source database:
- KEGG R09314: 6-Deoxydihydrokalafungin + Reduced FMN + Oxygen <=> Dihydrokalafungin + FMN + H2O
